Possible Homo sapiens genes, matched automatically to the figure's text: BCR, NLRP3, LEF1, H1-0, H1-1, H1-2, H1-3, H1-4, H1-5, H1-6, H1-7, H1-8, H1-10, H2AB1, H2AJ, H2AZ2, H2AX, MACROH2A1, MACROH2A2, H2AZ1, H2AC1, H2AC6, H2AC7, H2AC12, H2AC14, H2AC21, H2AC20, H2AC25, H2BC1, H2BC3, H2BC5, H2BC9, H2BC11, H2BC12, H2BC13, H2BC14, H2BC15, H2BC17, H2BC18, H2BC19P, H2BC20P, H2BC21, H2BC26, H2BC12L, H2BW2, H2BW1, H3-4, H3-5, H4C7, B3GALNT1, B3GNT2, QTGAL, SULF2

Caption: (A) Top causal network JBI-802; (B) most activated causal network 3,4,5,3′,4′-pentachlorobiphenyl; (C) most inhibited causal network artemether. Figures generated via QIAGEN Ingenuity Pathway Analysis (IPA) with permission from QIAGEN Silicon Valley. The figures demonstrate the predicted downstream alterations due to variation in the expression of the upstream regulator in metastatic versus primary ES. Orange shape is predicted activation, blue shape is predicted inhibition, green shape is increased expression, red shape is decreased expression. Solid line and arrow is direct effect and dashed line and arrow is indirect effect. Orange line is leads to activation, blue line is leads to inhibition, and grey line is effect is not predicted
Paper: Genetic Profiling of Primary Versus Metastatic Ewing Sarcoma for Therapeutic Target Identification. Carly Mitchell, et al. Life (Basel). 2026 Jun;16(6). PMC13302273, F4
Pathway figure: Top causal network JBI-802; (B) most activated causal network 3,4,5,3′,4′-pentachlorobiphenyl; (C) most inhibited causal network artemether
